Regulon: cysB regulon
Species: Escherichia coli str. K-12 substr. MG1655
Database: Abasy Atlas
Regulator gene: b1275, DNA-binding transcriptional dual regulator CysB

Activated targets (24):
- yciW (b1287), predicted oxidoreductase: strong evidence
- yoaC (b1810), predicted protein: strong evidence
- cbl (b1987), Cbl DNA-binding transcriptional activator: strong evidence
- ygeH (b2852), predicted transcriptional regulator: strong evidence
- tauB (b0366), taurine ABC transporter - ATP binding subunit: strong evidence
- cysU (b2424), sulfate / thiosulfate ABC transporter - membrane subunit: strong evidence
- cysN (b2751), sulfate adenylyltransferase, CysN subunit: strong evidence
- dgcZ (b1535), diguanylate cyclase: strong evidence
- cysK (b2414), O-acetylserine sulfhydrylase A: strong evidence
- cysM (b2421), CysM: strong evidence
- tauC (b0367), taurine ABC transporter - membrane subunit: strong evidence
- tcyJ, cystine ABC transporter periplasmic binding protein: strong evidence
- tauA (b0365), taurine ABC transporter - periplasmic binding protein: strong evidence
- cysI (b2763), sulfite reductase, hemoprotein subunit: strong evidence
- cysH (b2762), CysH: strong evidence
- tauD (b0368), taurine dioxygenase monomer: strong evidence
- cysJ (b2764), sulfite reductase, flavoprotein subunit: strong evidence
- cysD (b2752), sulfate adenylyltransferase, CysD subunit: strong evidence
- cysA (b2422), sulfate / thiosulfate ABC transporter - ATP binding subunit: strong evidence
- cysC (b2750), CysC: strong evidence
- tcyP, cystine/sulfocysteine:cation symporter: strong evidence
- cysW (b2423), sulfate / thiosulfate ABC transporter - membrane subunit: strong evidence
- cysP (b2425), sulfate / thiosulfate ABC transporter - periplasmic binding protein CysP: strong evidence
- ybdN (b0602), conserved protein: strong evidence

Repressed targets (7):
- cysB (b1275), CysB: strong evidence
- ssuE (b0937), NAD(P)H-dependent FMN reductase: strong evidence
- ssuD (b0935), alkanesulfonate monooxygenase, FMNH2-dependent: strong evidence
- ssuA (b0936), aliphatic sulfonate ABC transporter - periplasmic binding protein: strong evidence
- ssuC (b0934), aliphatic sulfonate ABC transporter - membrane subunit: strong evidence
- ssuB (b0933), aliphatic sulfonate ABC transporter - ATP binding subunit: strong evidence
- hslJ (b1379), heat shock protein HslJ: strong evidence
